AZI2 (5-azacytidine induced 2)
Signalling relations curated in SPIKE. Organism: Homo sapiens.

Member of: NAP1-IKBKE-TBK1 (complex)
Downstream: AZI2 activates (+) TBK1 by physical interaction [Fujita 2003, PMID 14560022]
Interacts with: TBK1 (Y2H) [PMID 14560022, 14743216, 17145710]